Complex: ESPL1-CDC2 complex
Species: Homo sapiens
Database: CORUM
Functions: nuclear division; chromosome segregation
Purification: coimmunoprecipitation
Reference: PMID 15989971

Subunits (2):
- ESPL1 (extra spindle pole bodies like 1, separase): Separin
- CDK1 (cyclin dependent kinase 1): Cyclin-dependent kinase 1
